# ykkC-yxkD regulon

Organism: Cyanothece sp. PCC 7425
Source: RegPrecise 3
Regulator type: RNA regulatory element
Size: 8 genes in 2 operons
Method: comparative genomics reconstruction; positions are relative to the first gene's start codon

Regulated operons:
- amt1-amt2-ucaA. Element: CAGGAATGGCTTCTA... at -216 (score 76.9). Genes: amt1 (Cyan7425_2306): Urea carboxylase-related aminomethyltransferase (EC 2.1.2.10); amt2 (Cyan7425_2305): Urea carboxylase-related aminomethyltransferase (EC 2.1.2.10); ucaA (Cyan7425_2304): Urea carboxylase (EC 6.3.4.6).
- uctB-uctP-uctA-birA-ucaB. Element: AAAATTTAGCTTCTA... at -99 (score 81.5). Genes: uctB (Cyan7425_3256): Urea carboxylase-related ABC transporter, periplasmic substrate-binding protein; uctP (Cyan7425_3255): Urea carboxylase-related ABC transporter, permease protein; uctA (Cyan7425_3254): Urea carboxylase-related ABC transporter, ATPase protein; birA (Cyan7425_3253): Biotin-protein ligase (EC 6.3.4.15); ucaB (Cyan7425_3252): Allophanate hydrolase (EC 3.5.1.54).

Biological process: Multidrug resistance
Regulator family: RF00442
Regulog: ykkC-yxkD - Cyanobacteria
